Schematic presentation of selected cellular processes influenced by KYNA
Kynurenic acid and cancer: facts and controversies. Katarzyna Walczak, et al. Cell Mol Life Sci. 2020;77(8):1531-1550. PMC7162828, F3

A schematic presentation of selected cellular processes influenced by KYNA. KYNA inhibits phosphorylation of protein kinase B (Akt), extracellular signal-regulated kinase (ERK 1/2), and p38 mitogen-activated protein kinase (p38) []. The effect of KYNA on phosphoinositide 3-kinase/protein kinase B PI3K/Akt pathway may lead to disruption of various cellular processes including proliferation, cell cycle, cell survival and migration. Interaction between KYNA and ERK pathway may affect the processes of differentiation, proliferation or apoptosis, whereas interaction between KYNA and p38 pathway may affect the processes of proliferation, cell motility, apoptosis, stress response and inflammation. Moreover, KYNA enhances the protein expression of β-catenin which is involved in adhesion, development, cell survival and proliferation. The potential relationship between AhR (a) and GPR35 (b) receptors and mentioned signalling pathways is presented; however, the specific mechanism of KYNA interactions has not been fully elucidated. a KYNA is an agonist of the aryl hydrocarbon receptor AhR. According to the biological effects of AhR activation, three possible types of interactions may be suggested: via PI3K/Akt pathway, ERK signalling pathway or by activation of the expression of xenobiotic and non-xenobiotic target genes (based on [–]). b KYNA activates G-protein-coupled receptor 35 (GPR35) which may lead to inhibition of phosphorylation of various signalling proteins, including Akt, ERK, and p38 mitogen-activated protein kinase (p38). Additionally, activation of GPR35 may lead to increase in β-catenin expression (based on [, ]). c KYNA enhances the protein expression of cyclin-dependent kinase (CDK) inhibitor p21Waf1/Cip1 resulting in possible inhibition of cyclin D/CDK4/CDK6, cyclin E/CDK2, cyclin A/CDK2 and cyclin B/CDK1 complexes which may lead to cell cycle arrest and antiproliferative activity []

Possible Homo sapiens genes, matched automatically to the figure's text: AHR, AKT2, AKT3, AKT1, MAPK14, MAPK11, MAPK13, MAPK12, MAPK3, MAPK1, CDK3, CDK5, CDK7, CDK9, CDK16, CDK17, CDK18, CDK14, CDKL5, CDK13, CDKL1, CDKL2, CDK20, CDKL3, CDK12, CDK15, CDKL4, CDK11A, CDK1, CDK11B, CDK2, CDK4, CDK6, CDK8, CDK10, CDK19
